3-iodothyronamine
Homo sapiens, Comparative Toxicogenomics Database, MeSH C487948

Interactions in context:
- RHCG mRNA affects the uptake of 3-iodothyronamine (PMID 19074582)
- SLC16A7 mRNA affects the uptake of 3-iodothyronamine (PMID 19074582)
- SLC17A5 mRNA affects the uptake of 3-iodothyronamine (PMID 19074582)
- SLC26A11 mRNA affects the uptake of 3-iodothyronamine (PMID 19074582)
- SLC27A1 mRNA affects the uptake of 3-iodothyronamine (PMID 19074582)
- SLC28A3 mRNA affects the uptake of 3-iodothyronamine (PMID 19074582)
- SLC29A2 mRNA affects the uptake of 3-iodothyronamine (PMID 19074582)
- SLC30A10 mRNA affects the uptake of 3-iodothyronamine (PMID 19074582)
- SLC30A8 mRNA affects the uptake of 3-iodothyronamine (PMID 19074582)
- SLC31A1 mRNA affects the uptake of 3-iodothyronamine (PMID 19074582)
- SLC35D2 mRNA affects the uptake of 3-iodothyronamine (PMID 19074582)
- SLC35H1 mRNA affects the uptake of 3-iodothyronamine (PMID 19074582)
- SLC37A1 mRNA affects the uptake of 3-iodothyronamine (PMID 19074582)
- SLC43A3 mRNA affects the uptake of 3-iodothyronamine (PMID 19074582)
- SLC45A2 mRNA affects the uptake of 3-iodothyronamine (PMID 19074582)
- SLC45A4 mRNA affects the uptake of 3-iodothyronamine (PMID 19074582)
- SLC46A1 mRNA affects the uptake of 3-iodothyronamine (PMID 19074582)
- SLC6A18 mRNA affects the uptake of 3-iodothyronamine (PMID 19074582)
- SLC7A1 mRNA affects the uptake of 3-iodothyronamine (PMID 19074582)
- SLC7A14 mRNA affects the uptake of 3-iodothyronamine (PMID 19074582)
- SLC7A2 mRNA affects the uptake of 3-iodothyronamine (PMID 19074582)
- SLC9A4 mRNA affects the uptake of 3-iodothyronamine (PMID 19074582)
- SLC9A5 mRNA affects the uptake of 3-iodothyronamine (PMID 19074582)
- SLC9A6 mRNA affects the uptake of 3-iodothyronamine (PMID 19074582)
- SLC9A7 mRNA affects the uptake of 3-iodothyronamine (PMID 19074582)
- SLC9A8 mRNA affects the uptake of 3-iodothyronamine (PMID 19074582)
- SLC9A9 mRNA affects the uptake of 3-iodothyronamine (PMID 19074582)
- SLCO1A2 mRNA affects the uptake of 3-iodothyronamine (PMID 19074582)
- SLCO3A1 mRNA affects the uptake of 3-iodothyronamine (PMID 19074582)
- SLCO4A1 mRNA affects the uptake of 3-iodothyronamine (PMID 19074582)
- SLCO4C1 mRNA affects the uptake of 3-iodothyronamine (PMID 19074582)
- SLCO5A1 mRNA affects the uptake of 3-iodothyronamine (PMID 19074582)
- SLCO6A1 mRNA affects the uptake of 3-iodothyronamine (PMID 19074582)

Effects on cell and tissue processes:
- 3-iodothyronamine results in increased positive regulation of cytosolic calcium ion concentration, in Cornea, Keratinocytes, Cell Line, Transformed (PMID 30524369)
- 3-iodothyronamine inhibits the reaction [VEGFA protein results in increased positive regulation of monoatomic ion transmembrane transport], in Cornea, Keratinocytes, Cell Line, Transformed (PMID 30524369)
